# Integrin alpha6beta1 signaling
KEGG network element N01991, Homo sapiens
Type: Reference

Definition:
LAM -> ITGA6+ITGB1 -> (Adaptor,FAK,Src)

Steps:
1) LAM (LAMC3, LAMB4, LAMA1, LAMA2, LAMA3, LAMA4, LAMA5, LAMB1, LAMB2, LAMB3, LAMC1, LAMC2) activates ITGA6+ITGB1.
2) ITGA6+ITGB1 activates (Adaptor,FAK,Src) ((((FLNA, FLNB), (TLN1, TLN2), (ACTN4, ACTN1), PXN, VCL, (FERMT1, FERMT2, FERMT3), (PARVA, PARVB, PARVG), (LIMS1, LIMS2)), PTK2, SRC)).

Genes:
LAMC3; laminin subunit gamma 3 (GeneID 10319)
LAMB4; laminin subunit beta 4 (GeneID 22798)
LAMA1; laminin subunit alpha 1 (GeneID 284217)
LAMA2; laminin subunit alpha 2 (GeneID 3908)
LAMA3; laminin subunit alpha 3 (GeneID 3909)
LAMA4; laminin subunit alpha 4 (GeneID 3910)
LAMA5; laminin subunit alpha 5 (GeneID 3911)
LAMB1; laminin subunit beta 1 (GeneID 3912)
LAMB2; laminin subunit beta 2 (GeneID 3913)
LAMB3; laminin subunit beta 3 (GeneID 3914)
LAMC1; laminin subunit gamma 1 (GeneID 3915)
LAMC2; laminin subunit gamma 2 (GeneID 3918)
ITGA6; integrin subunit alpha 6 (GeneID 3655)
ITGB1; integrin subunit beta 1 (GeneID 3688)
FLNA; filamin A (GeneID 2316)
FLNB; filamin B (GeneID 2317)
TLN1; talin 1 (GeneID 7094)
TLN2; talin 2 (GeneID 83660)
ACTN4; actinin alpha 4 (GeneID 81)
ACTN1; actinin alpha 1 (GeneID 87)
PXN; paxillin (GeneID 5829)
VCL; vinculin (GeneID 7414)
FERMT1; FERM domain containing kindlin 1 (GeneID 55612)
FERMT2; FERM domain containing kindlin 2 (GeneID 10979)
FERMT3; FERM domain containing kindlin 3 (GeneID 83706)
PARVA; parvin alpha (GeneID 55742)
PARVB; parvin beta (GeneID 29780)
PARVG; parvin gamma (GeneID 64098)
LIMS1; LIM zinc finger domain containing 1 (GeneID 3987)
LIMS2; LIM zinc finger domain containing 2 (GeneID 55679)
PTK2; protein tyrosine kinase 2 (GeneID 5747)
SRC; SRC proto-oncogene, non-receptor tyrosine kinase (GeneID 6714)

Network maps:
Integrin signaling (nt06548)

Pathways:
Integrin signaling (hsa04518)

References:
Goodman SL and Picard M. Integrins as therapeutic targets. Trends Pharmacol Sci 33:405-12 (2012) doi:10.1016/j.tips.2012.04.002
Takada Y et al. The integrins. Genome Biol 8:215 (2007) doi:10.1186/gb-2007-8-5-215
Pang X et al. Targeting integrin pathways: mechanisms and advances in therapy. Signal Transduct Target Ther 8:1 (2023) doi:10.1038/s41392-022-01259-6
